monastrol
Homo sapiens, Comparative Toxicogenomics Database, MeSH C400223

Effects on cell and tissue processes:
- monastrol results in decreased cytokinesis, in Erythroid Cells (PMID 26724640)
